Organism: Serratia proteamaculans (strain 568)

Sub-pathway: beta-alanine from L-aspartate
Step 1 of 1: Aspartate 1-decarboxylase, gene panD (Spro_3993), UniProt A8GIZ8, EC 4.1.1.11
  L-aspartate + H(+) = beta-alanine + CO2 [RHEA:19497]
  Cofactors: pyruvate
  Location: Cytoplasm
  Evidence for the pathway: by sequence model

Sub-pathway: (R)-pantothenate from (R)-pantoate and beta-alanine
Step 1 of 1: Pantothenate synthetase, gene panC (Spro_3992), UniProt A8GIZ7, EC 6.3.2.1
  (R)-pantoate + beta-alanine + ATP = (R)-pantothenate + AMP + diphosphate + H(+) [RHEA:10912]
  Location: Cytoplasm
  Evidence for the pathway: by sequence model

Pathway: (R)-pantothenate biosynthesis (cofactor biosynthesis) in Serratia proteamaculans (strain 568).
